iAM_Pf480: Tetrahydrobiopterin
Organism: Plasmodium falciparum 3D7
3 reactions and 2 genes.
The model file names no subsystems; reactions are grouped by the subsystem or pathway that their identifiers have in BiGG, VMH, KEGG or MetaCyc, so a group may be only a fragment of its pathway.

reaction | equation | compartment | EC | gene rule | PMID
6-pyruvoyltetrahydropterin synthase | 2-Amino-4-hydroxy-6-(erythro-1,2,3-trihydroxypropyl)dihydropteridine triphosphate → 6-Pyruvoyl-5,6,7,8-tetrahydropterin + Inorganic triphosphate | cytosol | 4.2.3.12 | PTPS [PF3D7_0628000] | -
Sepiapterin reductase | 6-Pyruvoyl-5,6,7,8-tetrahydropterin + 2 H+ + 2 NADPH → 2 NADP+ + Tetrahydrobiopterin | cytosol | 1.1.1.153 | - | -
Tetrahydrobiopterin-4a-carbinolamine dehydratase | Tetrahydrobiopterin-4a-carbinolamine → 6,7-Dihydrobiopterin + H2O | cytosol | - | PCD [PF3D7_1108300] | -